Interplay between regulatory T cells and metabolism in immune regulation
The interplay between regulatory T cells and metabolism in immune regulation. Hu Zeng, et al. Oncoimmunology. 2013 Nov 1;2(11):e26586. PMC3881602, F1

Figure 1. Impact of metabolism and mTOR signaling on the abundance and immunosuppressive activity of regulatory T cells. The T-cell receptor (TCR) and interleukin-2 (IL-2) receptor transduce two major immune inputs that activate the mTOR complex 1 (mTORC1), which promotes cholesterol/lipid biosynthesis. In particular, the mevalonate pathway stimulates the proliferation of regulatory T cells (Tregs) and the expression of effector molecules on their surface, hence establishing their functional competence. mTORC1 also negatively regulates the activity of mTORC2 to modulate Treg function. The leptin-dependent activation of mTOR maintains the anergic status of Tregs through an unknown mechanism. Blocking the leptin receptor (OBR) or reducing the levels of leptin enhances Treg proliferation in vitro and in vivo. Amino acids also activate mTOR, which limits the generation of inducible Tregs (iTregs) through an undefined mechanism. Tregs preferentially accumulate in the visceral adipose tissue (VAT), where they exhibit increased peroxisome proliferator-activated receptor γ (PPARγ) expression levels. The activation of PPARγ by either endogenous ligands or exogenous agonists stimulates fatty acid metabolism, hence promoting Treg proliferation as well as the expression of GATA-binding protein 3 (GATA3) and forkhead box P3 (FOXP3), which sustain the immunosuppressive activity of these cells.

Candidate Homo sapiens genes, from OCR of the figure and alias matching: MTOR, RICTOR, CD36, ICOS, CTLA4, GATA3, FOXP3
